uncharacterized protein
KEGG ortholog K07098

Functional classification:
  KEGG Orthology (KO) > Not Included in Pathway or Brite > Poorly characterized > Function unknown

Genes in model organisms:
  Escherichia coli K-12 MG1655: yaeI
  Bacillus subtilis subsp. subtilis 168: ykoQ, ykuE
  Mycobacterium tuberculosis H37Rv: Rv3683

Cross-references:
  COG: COG1408
